vistusertib
Mus musculus, Comparative Toxicogenomics Database, MeSH C585537

Vistusertib results in decreased expression of protein modified form:
- Rps6 (PMID 29384525)

Effects on cell and tissue processes:
- vistusertib results in decreased activation of protein kinase B activity, in Pancreas, Cell Line, Tumor (PMID 29384525)
